# Mastadenovirus E1B protein
KEGG ortholog K25258

[Pathways]
- Viral replication (map03240)

[Functional classification]
- KEGG Orthology (KO) > Brite Hierarchies > Viral protein families > Viral proteins
- Viral proteins > dsDNA viruses > Human adenovirus

[References]
- Tejera B et al. The human adenovirus type 5 E1B 55kDa protein interacts with RNA promoting timely DNA replication and viral late mRNA metabolism. PLoS One 14:e0214882 (2019) PMID:30943256
